TPK3 (SGD:S000001649)
Organism: Saccharomyces cerevisiae S288C
Type: Gene Ontology causal activity model

Annotated activities:
- TPK3 has cAMP-dependent protein kinase activity [PMID 3036373]
- TPK3 acts in mitochondrion organization [PMID 19897478]
- TPK3 acts in negative regulation of cytoplasmic mRNA processing body assembly [PMID 21925385]
- TPK3 acts in obsolete protein kinase A signaling [PMID 20133652]
- TPK3 acts in Ras protein signal transduction [PMID 3036373]
- TPK3 acts in negative regulation of cytoplasmic translation (part of G1 to G0 transition) [PMID 22899713]
- TPK3 has protein kinase activity [PMID 16319894]
Other statements:
- TPK3 (located in P-body) [PMID 22899713]
- TPK3 (located in cytoplasm) [PMID 19804918]
- TPK3 (located in cytoplasmic stress granule) [PMID 22899713]
- TPK3 (located in nucleus) [PMID 19804918]
- TPK3 (part of cAMP-dependent protein kinase complex) [PMID 3036373]